Enzyme: matrilysin
EC 3.4.24.23
Class: Hydrolases > Acting on peptide bonds (peptidases) > Metalloendopeptidases
Also called: matrin; uterine metalloendopeptidase; matrix metalloproteinase 7; putative (or punctuated) metalloproteinase-1; matrix metalloproteinase pump 1; MMP 7; PUMP-1 proteinase; PUMP; metalloproteinase pump-1; putative metalloproteinase; MMP

Reaction
- Cleavage of Ala14!Leu and Tyr16!Leu in B chain of insulin. No action on collagen types I, II, IV, V. Cleaves gelatin chain alpha2(I) > alpha1(I)

Comment
- Found in rat uterus; at 19 kDa, the smallest member of peptidase family M10 (interstitial collagenase family). Similar in specificity to stromelysin, but more active on azocoll

Orthologs
- matrix metalloproteinase-7 (matrilysin, uterine) (MMP7, K01397): human MMP7

History
- EC 3.4.24.23 created 1992

References
- Muller D et al. The collagenase gene family in humans consists of at least four members. Biochem J 253:187-92 (1988) PMID:2844164
- Woessner JF Jr and Taplin CJ. Purification and properties of a small latent matrix metalloproteinase of the rat uterus. J Biol Chem 263:16918-25 (1988) PMID:3182822
- Quantin B et al. Pump-1 cDNA codes for a protein with characteristics similar to those of classical collagenase family members. Biochemistry 28:5327-34 (1989) PMID:2550050
- Miyazaki K et al. Purification and characterization of extracellular matrix-degrading metalloproteinase, matrin (pump-1), secreted from human rectal carcinoma cell line. Cancer Res 50:7758-64 (1990) PMID:2253219
